Complex: TIM23(motor) subcomplex (GRPEL1, GRPEL2), mitochondrial
Species: Homo sapiens
Database: CORUM
Description: Most mitochondrial proteins are nuclearly encoded and are imported into the matrix compartment where they are properly folded. This process is facilitated by the mitochondrial heat shock protein 70 (mtHsp70), a chaperone contributing to mitochondrial protein quality control. Nucleotide exchange factors (NEFs) play a crucial role in exchanging ADP for ATP at mtHsp70's nucleotide-binding domain, thereby modulating mtHsp70's chaperone activity. Two putative NEF orthologs, GrpE-like 1 (GrpEL1) and GrpEL2, are reported that modulate mtHsp70's function in human cells. Both GrpEL1 and GrpEL2 associate with mtHsp70 as a hetero-oligomeric subcomplex and regulate mtHsp70 function. The formation of this subcomplex was critical for conferring stability to the NEFs, helped fine-tune mitochondrial protein quality control, and regulated crucial mtHsp70 functions, such as import of preproteins and biogenesis of Fe-S clusters. The direct interaction between EL1 and EL2 was determined by biolayer interferometry (PMID:28848044).The TIM23 complex is anchored to the inner mitochondrial membrane (IMM) and exists as a hetero-oligomeric complex, composed of various subunits. It consists of an integral membrane embedded core complex as well as an import motor. The core complex contains three essential subunits named TIM17A/B, TIM23, and TIM50. Additionally, the membrane-embedded part has the two non-essential subunits TIM21 and ROMO1. The import motor, also known as the presequence translocase-associated motor (PAM) complex, drives translocation across the IMM, aided by ATP hydrolysis, and consists of TIM44, mtHSP70, DNAJC15/19, TIM16, and GRPEL1/2 (PMID: 34064758).
Synonyms: GrpEL1-GrpEL2 complex; PAM subcomplex (GrpEL1, GrpEL2)
Functions: PAM complex, Tim23 associated import motor; mitochondrion; protein targeting to mitochondrion; mitochondrial transport; protein import into mitochondrial matrix; heat shock protein binding
Cell line: HeLa cells; HEK293T cells
Purification: biophysical; coimmunoprecipitation; far western blotting; blue native page
Reference: PMID 28848044

Subunits (2):
- GRPEL2 (GrpE like 2, mitochondrial): GrpE protein homolog 2, mitochondrial
- GRPEL1 (GrpE like 1, mitochondrial): GrpE protein homolog 1, mitochondrial
